A compound

Properties:
- Formula: C45H74O17
- Exact mass: 886.4926
- Mol weight: 887.0589

Classification:
- Phytochemical compounds > Terpenoids > Steroids > Spirostan
- Glycosides > O-glycosides > Saponins > Steroid

This compound is Sarsasapogenin 3-O-4G-rhamnosylsophoroside.
KEGG compound C08912

Cross-references:
- CAS: 84633-34-1
- PubChem: 11104
- ChEBI: 9039
- KNApSAcK: C00003591 C00034244
- 3DMET: B02518
- NIKKAJI: J2.360.563E
